EC 2.7.7.31: DNA nucleotidylexotransferase (BRENDA) (part 1 of 3)
Reaction: a 2'-deoxyribonucleoside 5'-triphosphate + DNAn = diphosphate + DNAn+1
Class: Transferases > Transferring phosphorus-containing groups > Nucleotidyltransferases
Synonyms: addase, bTdT, deoxynucleotidyl terminal transferase, deoxynucleotidyl transferase, deoxyribonucleic acid nucleotidyltransferase, deoxyribonucleic nucleotidyltransferase, DNA-polymerizing enzyme, DNTT, hTdT, hTdTL1, hTdTL2, hTdTS, mTdT, nucleotidyltransferase, terminal deoxyribo-, Rep75, TdT, terminal addition enzyme, terminal deoxynucleotide transferase, terminal deoxynucleotidyl transferase, terminal deoxynucleotidyl transferase (TDT), terminal deoxynucleotidyltransferase, terminal deoxyribonucleotidyl transferase, terminal deoxyribonucleotidyltransferase

Krakow, J.S.; Coutsogeorgopoulos, C.; Canellakis, E.S. Studies on the incorporation of deoxyribonucleotides and ribonucleotides into deoxyribonucleic acid (1962), Biochim. Biophys. Acta, 55, 639-650.
Organisms: Bos taurus
Substrates and products: deoxynucleoside triphosphate + DNAn -> diphosphate + DNAn+1 (primer required); deoxynucleoside triphosphate + DNAn -> diphosphate + DNAn+1 (reaction is not template directed); ribonucleoside triphosphate + DNAn -> diphosphate + ?
Metals and ions: Mg2+ (required)
Activators (+): EDTA (stimulates); sulfhydryl compound (required)
Localisation: nucleus
Source tissue: thymus

Gottesman, M.E.; Canellakis, E.S. The terminal nucleotidyltransferases of calf thymus nuclei (1966), J. Biol. Chem., 241, 4339-4352.
Organisms: Bos taurus
Substrates and products: deoxynucleoside triphosphate + DNAn => diphosphate + DNAn+1 (primer required); deoxynucleoside triphosphate + DNAn => diphosphate + DNAn+1 (primer: DNase II-treated DNA); deoxynucleoside triphosphate + DNAn => diphosphate + DNAn+1 (no nucleotide specificity); deoxynucleoside triphosphate + DNAn => diphosphate + DNAn+1 (primer: DNase I-treated DNA); deoxynucleoside triphosphate + DNAn => diphosphate + DNAn+1 (reaction is not template directed); deoxynucleoside triphosphate + DNAn => diphosphate + DNAn+1 (primer: heat-denatured DNA)
Metals and ions: Mg2+
Inhibitors (-): diphosphate
Localisation: nucleus
Source tissue: thymus
Stability: rapid loss of activity can be eliminated by addition of albumin to the reaction mixture
Purification: calf

Chang, L.M.S.; Bollum, F.J. Deoxynucleotide-polymerizing enzymes of calf thymus gland. V. Homogeneous terminal deoxynucleotidyl transferase (1971), J. Biol. Chem., 246, 909-916.
Organisms: Bos taurus
Substrates and products: deoxynucleoside triphosphate + DNAn -> diphosphate + DNAn+1 (primer required); deoxynucleoside triphosphate + DNAn -> diphosphate + DNAn+1 (reaction is not template directed)
Source tissue: thymus
Subunits: dimer (1 * 8000 (alpha) + 1 * 26500 (beta), SDS-PAGE)
Molecular weight: 8000 Da (1 * 8000 (alpha) + 1 * 26500 (beta), SDS-PAGE); 26500 Da (1 * 8000 (alpha) + 1 * 26500 (beta), SDS-PAGE); 32360 Da (equilibrium sedimentation)
pH optimum: 7.2 (assay at)
Temperature optimum: 35 °C (assay at)
Storage: -20°C, 40% loss of activity after 7 months
Purification: calf

Pandey, V.; Modak, M.J. Purification of high molecular mass species of calf thymus terminal deoxynucleotidyltransferase (1987), Prep. Biochem., 17, 359-377.
Organisms: Bos taurus
Substrates and products: deoxynucleoside triphosphate + DNAn -> diphosphate + DNAn+1 (primer required); deoxynucleoside triphosphate + DNAn -> diphosphate + DNAn+1 (reaction is not template directed)
Metals and ions: Mg2+ (Mn2+ or Mg2+ required); Mg2+ (divalent metal required); Mn2+ (Mg2+ or Mn2+ required)
Localisation: chromatin
Source tissue: thymus
Molecular weight: 44000 Da (2 high MW forms: 58000 and 45000 and one two subunit form of 44000 MW); 45000 Da (2 high MW forms: 58000 and 45000 and one two subunit form of 44000 MW); 58000 Da (2 high MW forms: 58000 and 45000 and one two subunit form of 44000 MW)
Purification: 2 high MW forms: 58000 and 45000 and one two subunit form of 44000 MW; calf

Matthes, E.; Lehman, C.; Drescher, B.; Buettner, W.; Langen, P. 3-Deoxy-3-fluorothymidinetriphosphate: inhibitor and terminator of DNA synthesis catalysed by DNA polymerase beta, terminal deoxynucleotidyl transferase and DNA polymerase I (1985), Biomed. Biochim. Acta, 44, K63-K73.
Organisms: Bos taurus
Substrates and products: deoxynucleoside triphosphate + DNAn -> diphosphate + DNAn+1 (primer required); deoxynucleoside triphosphate + DNAn -> diphosphate + DNAn+1 (reaction is not template directed)
Inhibitors (-): 2',3'-dideoxythymidine 5'-triphosphate; 3'-Deoxy-3'-fluorothymidine 5'-triphosphate

Deibel, M.R.; Coleman, M.S.; Hutton, J.J. Purification and characterization of multiple forms of terminal transferase from human leukemic cells (1982), Adv. Exp. Med. Biol., 145, 37-60.
Organisms: Homo sapiens
Reaction and mechanism: a 2'-deoxyribonucleoside 5'-triphosphate + DNAn = diphosphate + DNAn+1 (rapid equilibrium random mechanism)
Substrates and products: deoxynucleoside triphosphate + DNAn -> diphosphate + DNAn+1 (primer required); deoxynucleoside triphosphate + DNAn -> diphosphate + DNAn+1 (reaction is not template directed)
Inhibitors (-): Oligo(dA) (product inhibition)
Source tissue: lymphoblast (multiple MW forms from leukemic cells)

Penit, C.; Gelabert, M.J.; Transy, C.; Rouget, P. Purification and properties of chick terminal deoxynucleotidyl transferase (TdT) (1982), Adv. Exp. Med. Biol., 145, 61-73.
Organisms: Gallus gallus
Substrates and products: deoxynucleoside triphosphate + DNAn -> diphosphate + DNAn+1 (primer required); deoxynucleoside triphosphate + DNAn -> diphosphate + DNAn+1 (reaction is not template directed)
Source tissue: thymus
Subunits: monomer (1 * 40000-45000)
Molecular weight: 40000-45000 Da

Deibel, M.R.; Coleman, M.S.; Acree, K.; Hutton, J.J. Biochemical and immunological properties of human terminal deoxynucleotidyl transferase purified from blasts of acute lymphoblastic and chronic myelogenous leukemia (1981), J. Clin. Invest., 67, 725-734.
Organisms: Bos taurus, Homo sapiens
Substrates and products: deoxynucleoside triphosphate + DNAn -> diphosphate + DNAn+1 (primer required) [Homo sapiens, Bos taurus]; deoxynucleoside triphosphate + DNAn -> diphosphate + DNAn+1 (reaction is not template directed) [Homo sapiens, Bos taurus]
Source tissue: lymphoblast (multiple forms from patients with acute lymphoblastic leukemia) [Homo sapiens]; lymphoblast (multiple forms from patients with chronic myelogenous leukemia) [Homo sapiens]; thymus [Homo sapiens, Bos taurus]
Purification: partial [Homo sapiens]

Grosse, F.; Manns, A. Terminal deoxyribonucleotidyl transferase (1993), Methods Mol. Biol., 16, 95-105.
Organisms: Homo sapiens
Protein: commercial preparation
Natural substrates and products: deoxynucleoside triphosphate + DNA -> diphosphate + DNAn+1 (involved in creating somatic diversity of immunoglobulin and T-cell receptor genes)
Substrates and products: dATP + DNAn -> diphosphate + DNAn+1; deoxynucleoside triphosphate + DNAn -> diphosphate + DNAn+1 (primer required); deoxynucleoside triphosphate + DNAn -> diphosphate + DNAn+1 (reaction is not template directed); dNTP + homopolymer primers -> ?; dNTP + oligonucleotide primers -> ?; dTTP + DNAn -> diphosphate + DNAn+1
Metals and ions: Co2+ (decreasing order of efficiency for elongation of oligonucleotide primers with dATP: Mg2+, Zn2+, Co2+); Mg2+ (decreasing order of efficiency for elongation of oligonucleotide primers with dATP: Mg2+, Zn2+, Co2+); Mg2+ (dGTP also optimally added in the presence of Mg2+); Mg2+ (polymerization of pyrimidines is best with Co2+); Zn2+ (in decreasing order of efficiency for elongation of oligonucleotide primers with dATP: Mg2+, Zn2+, Co2+)
Inhibitors (-): Cl-; I-; NH4+; phosphate
KM: 0.001 mM for oligonucleotide primers; 0.01 mM for dATP (dGTP); 0.5 mM for dTTP (dCTP); 1 mM for homopolymer primers
Source tissue: lymphocyte (enzyme activity is only found in the nuclei of pre-T and pre-B lymphocytes)
Subunits: monomer (1 * 60000, various organism)
Molecular weight: 60000 Da
Application: biotechnology (use in production of synthetic homo- and heteropolymers, N-acetylation or N-alkylation of derivatives of dNTPs)

Ratliff, R.L. Terminal deoxyribonucleotidyl transferase (1981), The Enzymes,3rd Ed. (Boyer,P. D. ,ed. ), 14, 105-118.
Organisms: Bos taurus, Homo sapiens, Mus musculus
Reaction and mechanism: a 2'-deoxyribonucleoside 5'-triphosphate + DNAn = diphosphate + DNAn+1 (mechanism) [Mus musculus, Homo sapiens, Bos taurus]
Natural substrates and products: deoxynucleoside triphosphate + DNA -> diphosphate + DNAn+1 (hypothesis: terminal transferase acts as a somatic mutator, diversifying the amino acid sequence in the variable region of immunoglobulin molecules by changing one of the nucleotides) [Mus musculus, Homo sapiens, Bos taurus]
Substrates and products: dATP + DNAn -> diphosphate + DNAn+1 [Bos taurus]; deoxynucleoside triphosphate + DNAn => diphosphate + DNAn+1 (primer required) [Mus musculus, Homo sapiens, Bos taurus]; deoxynucleoside triphosphate + DNAn => diphosphate + DNAn+1 (longer chains interact well with the enzyme, but synthesis rate decreases) [Mus musculus, Homo sapiens, Bos taurus]; deoxynucleoside triphosphate + DNAn => diphosphate + DNAn+1 (primer: oligonucleotides containing at least 3 phosphate groups and a free 3'-hydroxyl end) [Mus musculus, Homo sapiens, Bos taurus]; deoxynucleoside triphosphate + DNAn => diphosphate + DNAn+1 (reaction is not template directed) [Mus musculus, Homo sapiens, Bos taurus]; deoxynucleoside triphosphate + DNAn => diphosphate + DNAn+1 (as the initiator chain length is increased to 5-7 nucleotides the polymerization rate also increases) [Mus musculus, Homo sapiens, Bos taurus]
Metals and ions: Co2+ (Co2+ is the best activator in elongation of chains with dCTP or dTTP) [Mus musculus, Homo sapiens, Bos taurus]; Mg2+ (activates) [Mus musculus, Homo sapiens, Bos taurus]; Mn2+ [Mus musculus, Bos taurus]; Mn2+ (human enzyme from leukemic cells shows maximal activity with Mn2+ as divalent cation) [Homo sapiens]
kcat: 0.833 s-1 for dATP [Bos taurus]
Specific activity: overview assay methods [Mus musculus, Homo sapiens, Bos taurus]
Source tissue: bone marrow [Mus musculus, Homo sapiens, Bos taurus]; thymus [Mus musculus, Homo sapiens, Bos taurus]
Subunits: monomer [Homo sapiens]; monomer (1 * 60000) [Mus musculus]; monomer (1 * 79000) [Bos taurus]
Molecular weight: 60000 Da [Mus musculus, Homo sapiens]; 79000 Da [Bos taurus]
pH optimum: 7.2 [Bos taurus]
pH stability: 4.5 (stable at) [Bos taurus]
Thermal stability: 40 °C (not stable above) [Bos taurus]
Stability: not stable in urea, SDS and organic solvents [Bos taurus]
Organic solvents: not stable in organic solvents [Bos taurus]

Bollum, F.J. Terminal deoxyribonucleotidyl transferase (1974), The Enzymes,3rd Ed. (Boyer,P. D. ,ed. ), 10, 145-171.
Organisms: Bos taurus
Substrates and products: dATP + DNAn -> diphosphate + DNAn+1; deoxynucleoside triphosphate + DNAn => diphosphate + DNAn+1 (primer required); deoxynucleoside triphosphate + DNAn => diphosphate + DNAn+1 (reaction is not template directed); deoxynucleoside triphosphate + DNAn => diphosphate + DNAn+1 (relative rates of polymerization with several nucleotides)
Metals and ions: Mg2+ (Mg2+ or Co2+)
Inhibitors (-): 1,10-phenanthroline (not m-isomer); 2,2'-dipyridyl; cysteine; EDTA; high ionic strength; histidine; Mercaptoacetate; metal chelators; triethylenetetramine
KM: overview, Km-values for dATP polymerization with various primers
kcat: 0.833 s-1 for dATP
Source tissue: thymus
Temperature optimum: 35 °C (assay at)
pH stability: 4.5 (stable at)
Thermal stability: 40 °C (not stable above)
Stability: not stable in urea, SDS and organic solvents
Storage: -20°C, 50 mM potassium phosphate buffer, pH 7.0, stable for 9 years
Organic solvents: not stable in organic solvents

Bollum, F.J. Terminal deoxynucleotidyl transferase: biological studies (1978), Adv. Enzymol. Relat. Areas Mol. Biol., 47, 347-374.
Organisms: Bos taurus
Reaction and mechanism: a 2'-deoxyribonucleoside 5'-triphosphate + DNAn = diphosphate + DNAn+1 (mechanism)
Natural substrates and products: deoxynucleoside triphosphate + DNA -> diphosphate + DNAn+1 (enzyme may act as a random-sequence generator in highly localized regions of the DNA, enzyme may be an intracellular marker for a subpopulation of cells)
Substrates and products: deoxynucleoside triphosphate + DNAn -> diphosphate + DNAn+1 (primer required); deoxynucleoside triphosphate + DNAn -> diphosphate + DNAn+1 (reaction is not template directed)
Specific activity: overview assay methods

Kaneda, T.; Kuroda, S.; Koiwai, O.; Yoshida, S. Purification of terminal deoxynucleotidyl transferase from pig thymus: identification of 42,000 and 57,000 dalton species (1981), J. Biochem., 90, 1421-1427.
Organisms: Sus scrofa
Substrates and products: deoxynucleoside triphosphate + DNAn -> diphosphate + DNAn+1 (primer required); deoxynucleoside triphosphate + DNAn -> diphosphate + DNAn+1 (reaction is not template directed); deoxynucleoside triphosphate + DNAn -> diphosphate + DNAn+1 (deoxynucleoside triphosphate preference: dGTP, dCTP, dTTP, dATP (42000 MW enzyme)); dGTP + oligo(dA)12-18 -> ?
Inhibitors (-): ATP; N-ethylmaleimide
KM: 0.02 mM for oligo(dA)12-18 (37°C, pH 8.3)
Subunits: monomer (1 * 57000, high-MW form, SDS-PAGE); monomer (1 * 42000, low-MW form, SDS-PAGE)
Molecular weight: 42000 Da (1 * 42000, low-MW form, SDS-PAGE); 45000 Da (2 MW forms: 45000 and 57000, gel filtration); 57000 Da (2 MW forms: 45000 and 57000, gel filtration)
Temperature optimum: 37 °C (assay at)
Purification: 2 MW forms: 45000 and 57000

Müller, W.E.G.; Zahn, R.K.; Arendes, J. Differential mode of inhibition of terminal deoxynucleotidyl transferase by 3-dATP, ATP, betaaraATP and alphaaraATP (1978), FEBS Lett., 94, 47-50.
Organisms: Bos taurus
Substrates and products: deoxynucleoside triphosphate + DNAn -> diphosphate + DNAn+1 (primer required); deoxynucleoside triphosphate + DNAn -> diphosphate + DNAn+1 (reaction is not template directed)
Inhibitors (-): 3'-dATP (selective inhibitor, inactive in DNA-synthesizing systems both with DNA polymerase alpha or beta); 9-alpha-Arabinofuranosyladenine 5'-triphosphate; 9-beta-arabinofuranosyladenine 5'-triphosphate; ATP (selective inhibitor, inactive in DNA-synthesizing systems both with DNA polymerase alpha or beta)
Source tissue: thymus

DiCioccio, R.A.; Sahai Srivastava, B.I.S. Inhibition of deoxyribonucleic acid polymerases from human cells and from simian sarcoma virus by pyran (1978), Biochem. J., 175, 519-524.
Organisms: Homo sapiens
Substrates and products: deoxynucleoside triphosphate + DNAn -> diphosphate + DNAn+1 (primer required); deoxynucleoside triphosphate + DNAn -> diphosphate + DNAn+1 (reaction is not template directed)
Inhibitors (-): pyran
Source tissue: lymphoblast (multiple forms from patients with acute lymphoblastic leukemia)

Brodniewicz-Proba, T.; Buchowicz, J. Properties of a terminal deoxyribonucleotidyltransferase isolated from wheat germ (1980), Biochem. J., 191, 139-145.
Organisms: Triticum aestivum
Substrates and products: deoxynucleoside triphosphate + DNAn -> diphosphate + DNAn+1 (primer required; product: extension of the 3'-hydroxy terminus for approximately 40 nucleotides is achieved if non-denatured DNA and dTTP are used as primer and substrate); deoxynucleoside triphosphate + DNAn -> diphosphate + DNAn+1 (primer: polydeoxynucleotides; product: extension of the 3'-hydroxy terminus for approximately 40 nucleotides is achieved if non-denatured DNA and dTTP are used as primer and substrate); deoxynucleoside triphosphate + DNAn -> diphosphate + DNAn+1 (primer: oligodeoxynucleotides; product: extension of the 3'-hydroxy terminus for approximately 40 nucleotides is achieved if non-denatured DNA and dTTP are used as primer and substrate); deoxynucleoside triphosphate + DNAn -> diphosphate + DNAn+1 (polymerization is highly efficient if only one of the four deoxyribonucleoside 5'-triphosphates is present; product: extension of the 3'-hydroxy terminus for approximately 40 nucleotides is achieved if non-denatured DNA and dTTP are used as primer and substrate); deoxynucleoside triphosphate + DNAn -> diphosphate + DNAn+1 (prefers non-denatured to single-stranded DNA as primer; product: extension of the 3'-hydroxy terminus for approximately 40 nucleotides is achieved if non-denatured DNA and dTTP are used as primer and substrate); deoxynucleoside triphosphate + DNAn -> diphosphate + DNAn+1 (reaction is not template directed; product: extension of the 3'-hydroxy terminus for approximately 40 nucleotides is achieved if non-denatured DNA and dTTP are used as primer and substrate)
Metals and ions: Mg2+ (requires both Mg2+ and Mn2+); Mn2+ (requires both Mn2+ and Mg2+)
Source tissue: germ
Molecular weight: 500000 Da

Coleman, M.S. Terminal deoxynucleotidyl transferase: characterization of extraction and assay conditions from human and calf tissue (1977), Arch. Biochem. Biophys., 182, 525-532.
Organisms: Bos taurus, Homo sapiens
Substrates and products: dATP + poly(dA)50 -> diphosphate + poly(dA)51 [Homo sapiens, Bos taurus]; deoxynucleoside triphosphate + DNAn -> diphosphate + DNAn+1 (primer required) [Homo sapiens, Bos taurus]; deoxynucleoside triphosphate + DNAn -> diphosphate + DNAn+1 (reaction is not template directed) [Homo sapiens, Bos taurus]; dGTP + DNA -> diphosphate + DNA [Homo sapiens, Bos taurus]
Metals and ions: Co2+ [Bos taurus]; Co2+ (human enzyme catalyzes the polymerization reaction as well or better in the presence of Mn2+ or Co2+ than in presence of Mg2+) [Homo sapiens]; Mg2+ (human enzyme catalyzes the polymerization reaction as well or better in the presence of Mn2+ or Co2+ than in presence of Mg2+, calf thymus enzyme prefers Mg2+) [Homo sapiens, Bos taurus]; Mn2+ [Bos taurus]; Mn2+ (human enzyme catalyzes the polymerization reaction as well or better in the presence of Mn2+ or Co2+ than in presence of Mg2+) [Homo sapiens]
Inhibitors (-): Tris (above 50 mM) [Bos taurus, Homo sapiens]
KM: effect of metals on Km-values [Homo sapiens, Bos taurus]; 0.0003 mM for poly(dA)50 (Mn2+-activated enzyme, pH 8.2, 35°C) [Homo sapiens, Bos taurus]; 0.0025 mM for poly(dA)50 (Mg2+-activated, pH 7.5, 35°C) [Homo sapiens, Bos taurus]; 0.1 mM for dGTP [Homo sapiens, Bos taurus]
Source tissue: lymphoblast (multiple forms from patients with acute lymphoblastic leukemia) [Homo sapiens]; thymus [Homo sapiens, Bos taurus]
pH optimum: 7.5-8.5 [Homo sapiens, Bos taurus]
Purification: partial [Homo sapiens]

Ashley, R.L.; Cardiff, R.D.; Manning, J.S. Characterization of a terminal deoxynucleotidyl transferase activity in mouse mammary tumor virus (1977), Virology, 77, 367-375.
Organisms: mouse mammary tumor virus
Substrates and products: deoxynucleoside triphosphate + DNAn -> diphosphate + DNAn+1 (primer required); deoxynucleoside triphosphate + DNAn -> diphosphate + DNAn+1 (low levels of activity with dGTP and oligo(dA), oligo(dC) or oligo(dT)); deoxynucleoside triphosphate + DNAn -> diphosphate + DNAn+1 (the preferred combination is oligo(dT) initiator with dTTP substrate); deoxynucleoside triphosphate + DNAn -> diphosphate + DNAn+1 (reaction is not template directed); deoxynucleoside triphosphate + DNAn -> diphosphate + DNAn+1 (primer: preferred length 12-18 residues)
Metals and ions: Mg2+ (Mn2+ or Mg2+ required); Mg2+ (divalent metal required); Mn2+ (Mg2+ or Mn2+ required)
Localisation: viral nucleocapsid
pH optimum: 6.9

DiCioccio, R.A.; Srivastava, B.I.S. Selective inhibition of terminal deoxynucleotidyl transferase from leukemic cells by streptolydigin (1976), Biochem. Biophys. Res. Commun., 72, 1343-1349.
Organisms: Homo sapiens
Substrates and products: deoxynucleoside triphosphate + DNAn -> diphosphate + DNAn+1 (primer required); deoxynucleoside triphosphate + DNAn -> diphosphate + DNAn+1 (reaction is not template directed)
Inhibitors (-): Streptolydigin (does not significantly inhibit DNA polymerase alpha, beta, and gamma, or RNA polymerase, non-competitive to (dA)12-18 and dGTP)
Source tissue: leukemia cell (molt-4 cells and leukocytes of patient with acute lymphoblastic leukemia); leukocyte

Ono, K.; Nakane, H.; Colla, L.; De Clercq, E. Inhibition of terminal deoxyribonucleotidyltransferase by (E)-5-(2-bromovinyl)-2’-deoxyuridine 5’-triphosphate (1983), Nucleic Acids Res., 12, 123-126.
Organisms: Bos taurus
Substrates and products: deoxynucleoside triphosphate + DNAn -> diphosphate + DNAn+1 (primer required); deoxynucleoside triphosphate + DNAn -> diphosphate + DNAn+1 (reaction is not template directed); dGTP + DNAn -> diphosphate + DNAn+1
Inhibitors (-): (E)-5-(2-bromovinyl)-2'-deoxyuridine 5'-triphosphate
Ki: 0.005 mM for (E)-5-(2-bromovinyl)-2'-deoxyuridine 5'-triphosphate
KM: 0.083 mM for dGTP
Source tissue: thymus

Ono, K.; Iwata, Y.; Nakamura, H.; Matsukage, A. Selective inhibition of terminal deoxynucleotidyl transferase by diadenosine 5,5-P1,P4-tetraphosphate (1980), Biochem. Biophys. Res. Commun., 95, 34-40.
Organisms: Bos taurus
Substrates and products: deoxynucleoside triphosphate + DNAn -> diphosphate + DNAn+1 (primer required); deoxynucleoside triphosphate + DNAn -> diphosphate + DNAn+1 (reaction is not template directed)
Inhibitors (-): diadenosine 5',5'-tetraphosphate (i.e. AP4A, strong)
Source tissue: thymus

Fuller, S.A.; Philips, A.; Coleman, M.S. Affinity purification and refined structural characterization of terminal deoxynucleotidyltransferase (1985), Biochem. J., 231, 105-113.
Organisms: Bos taurus
Substrates and products: deoxynucleoside triphosphate + DNAn -> diphosphate + DNAn+1 (primer required); deoxynucleoside triphosphate + DNAn -> diphosphate + DNAn+1 (reaction is not template directed)
Source tissue: thymus
Purification: calf; single step immunoaffinity purification

Ono, K. Inhibitory effects of various 2,3-dideoxynucleoside 5-triphosphates on the utilization of 2-deoxynucleoside 5-triphosphates by terminal deoxynucleotidyltransferase from calf thymus (1990), Biochim. Biophys. Acta, 1049, 15-20.
Organisms: Bos taurus
Substrates and products: dATP + DNAn -> diphosphate + DNAn+1; dCTP + DNAn -> diphosphate + DNAn+1; deoxynucleoside triphosphate + DNAn -> diphosphate + DNAn+1 (primer required); deoxynucleoside triphosphate + DNAn -> diphosphate + DNAn+1 (reaction is not template directed); dGTP + DNAn -> diphosphate + DNAn+1
Inhibitors (-): 2',3'-dideoxyadenosine (inhibition is stronger with (dA)12-18 as primer than with heat denatured DNA, substrate ATP, 50% inhibition at 0.006 mM); 2',3'-dideoxycytidine (inhibition is stronger with (dA)12-18 as primer than with heat denatured DNA, substrate CTP, 50% inhibition at 0.002 mM); 2',3'-dideoxyguanosine (inhibition is stronger with (dA)12-18 as primer than with heat denatured DNA, substrate GTP, 50% inhibition at 0.005 mM); 2',3'-dideoxythymidine (inhibition is stronger with (dA)12-18 as primer than with heat denatured DNA, substrate TTP, 50% inhibition at 0.020 mM)
KM: 0.004 mM for dATP (37°C, primer (dA)12-18); 0.071 mM for dCTP (37°C, primer (dA)12-18); 0.114 mM for dGTP (37°C, primer (dA)12-18); 0.248 mM for dTTP (37°C, primer (dA)12-18)
Source tissue: thymus

Pandey, V.N.; Amrute, S.B.; Satav, J.G.; Modak, M.J. Inhibition of terminal deoxynucleotidyl trasnferase by adenine dinucleotides (1987), FEBS Lett., 213, 205-208.
Organisms: Bos taurus
Substrates and products: deoxynucleoside triphosphate + DNAn -> diphosphate + DNAn+1 (primer required); deoxynucleoside triphosphate + DNAn -> diphosphate + DNAn+1 (reaction is not template directed)
Inhibitors (-): diadenosine 5',5'-diphosphate; diadenosine 5',5'-hexaphosphate; diadenosine 5',5'-pentaphosphate; diadenosine 5',5'-tetraphosphate; diadenosine 5',5'-triphosphate
Source tissue: thymus

Lee, A.; Hsu, E. Isolation and characterization of the Xenopus terminal deoxynucleotidyl transferase (1994), J. Immunol., 152, 4500-4507.
Organisms: Xenopus sp.
Substrates and products: deoxynucleoside triphosphate + DNAn -> diphosphate + DNAn+1 (primer required); deoxynucleoside triphosphate + DNAn -> diphosphate + DNAn+1 (reaction is not template directed)

Srivastava, A.; Modak, M.J. Biochemistry of terminal deoxynucleotidyltransferase: identification, characterization, requirements, and active-site involvement in the catalysis of associated pyrophosphate exchange and pyrophosphorolytic activity (1980), Biochemistry, 19, 3270-3275.
Organisms: Bos taurus
Substrates and products: deoxynucleoside triphosphate + DNAn -> diphosphate + DNAn+1 (primer required); deoxynucleoside triphosphate + DNAn -> diphosphate + DNAn+1 (enzyme also catalyzes diphosphate exchange and pyrophosphorolysis); deoxynucleoside triphosphate + DNAn -> diphosphate + DNAn+1 (reaction is not template directed)
Metals and ions: Co2+ (Mg2+ and Co2+ are equally effective in phosphorolysis); Mg2+ (Mg2+ and Co2+ are equally effective in phosphorolysis)
Source tissue: thymus

Modak, M.J. Biochemistry of terminal deoxynucleotidyltransferase. Mechanism of manganese-dependent inhibition by deoxyadenosine 5-triphosphate and biological implications (1979), Biochemistry, 18, 2679-2684.
Organisms: Bos taurus
Reaction and mechanism: a 2'-deoxyribonucleoside 5'-triphosphate + DNAn = diphosphate + DNAn+1 (mechanism)
Substrates and products: deoxynucleoside triphosphate + DNAn -> diphosphate + DNAn+1 (primer required); deoxynucleoside triphosphate + DNAn -> diphosphate + DNAn+1 (reaction is not template directed)
Inhibitors (-): dATP (mechanism of Mn2+-dependent inhibition)
Source tissue: thymus

Nakamura, H.; Tanabe, K.; Yoshida, S.; Morita, T. Terminal deoxynucleotidyltransferase of 60,000 daltons from mouse, rat, and calf thymus. Purification by immunoadsorbent chromatography and comparison of peptide structures (1981), J. Biol. Chem., 256, 8745-8751.
Organisms: Bos taurus, Mus musculus, Rattus norvegicus
Substrates and products: deoxynucleoside triphosphate + DNAn -> diphosphate + DNAn+1 (primer required) [Mus musculus, Rattus norvegicus, Bos taurus]; deoxynucleoside triphosphate + DNAn -> diphosphate + DNAn+1 (reaction is not template directed) [Mus musculus, Rattus norvegicus, Bos taurus]
Source tissue: thymus [Mus musculus, Rattus norvegicus, Bos taurus]
Molecular weight: 42000-60000 Da (gel filtration, the 2 subunits of the calf thymus enzyme reported earlier may be proteolytic products derived from a single polypeptide of MW 60000, which may be the native form) [Bos taurus]; 60000 Da [Mus musculus, Rattus norvegicus]; 67000 Da (gel filtration) [Mus musculus, Rattus norvegicus]

Okamura, S.; Crane, F.; Messner, H.A.; Mak, T.W. Purification of terminal deoxynucleotidyltransferase by oligonucleotide affinity chromatography (1978), J. Biol. Chem., 253, 3765-3767.
Organisms: Bos taurus, Homo sapiens
Substrates and products: deoxynucleoside triphosphate + DNAn -> diphosphate + DNAn+1 (primer required) [Homo sapiens, Bos taurus]; deoxynucleoside triphosphate + DNAn -> diphosphate + DNAn+1 (reaction is not template directed) [Homo sapiens, Bos taurus]
Source tissue: bone marrow [Homo sapiens, Bos taurus]; leukocyte [Homo sapiens]; lymphoblast [Homo sapiens]; thymus [Homo sapiens, Bos taurus]

Deibel, M.R.; Coleman, M.S. Biochemical properties of purified human terminal deoxynucleotidyltransferase (1980), J. Biol. Chem., 255, 4206-4212.
Organisms: Homo sapiens
Reaction and mechanism: a 2'-deoxyribonucleoside 5'-triphosphate + DNAn = diphosphate + DNAn+1 (rapid equilibrium random mechanism)
Substrates and products: deoxynucleoside triphosphate + DNAn -> diphosphate + DNAn+1 (primer required); deoxynucleoside triphosphate + DNAn -> diphosphate + DNAn+1 (reaction is not template directed)
Metals and ions: Co2+ (divalent metal required); Co2+ (in decreasing order of specificity: Mg2+, Zn2+, Co2+, Mn2+); Mg2+ (divalent metal required); Mg2+ (in decreasing order of specificity: Mg2+, Zn2+, Co2+, Mn2+); Mn2+ (divalent metal required); Mn2+ (in decreasing order of specificity: Mg2+, Zn2+, Co2+, Mn2+); Zn2+ (divalent metal required); Zn2+ (in decreasing order of specificity: Mg2+, Zn2+, Co2+, Mn2+)
Source tissue: leukemia cell

Deibel, M.R.; Coleman, M.S. Purification of a high molecular weight human terminal deoxynucleotidyl transferase (1979), J. Biol. Chem., 254, 8634-8649.
Organisms: Homo sapiens
Substrates and products: deoxynucleoside triphosphate + DNAn -> diphosphate + DNAn+1 (primer required); deoxynucleoside triphosphate + DNAn -> diphosphate + DNAn+1 (reaction is not template directed)
Metals and ions: Mg2+ (divalent metal required); Mg2+ (Mg2+ is more effective than Mn2+); Mn2+ (Mg2+ or Mn2+ required); Mn2+ (Mg2+ is more effective than Mn2+)
Source tissue: lymphoblast (from leukemic patients)
Post-translational modification: may contain a small amount of carbohydrate
Subunits: monomer (1 * 62000, SDS-PAGE)
Molecular weight: 62000 Da (gel filtration)
Purification: partial

Benedict, C.L.; Gilfillan, S.; Kearney, J.F. The long isoform of terminal deoxynucleotidyl transferase enters the nucleus and, rather than catalyzing nontemplated nucleotide addition, modulates the catalytic activity of the short isoform (2001), J. Exp. Med., 193, 89-99.
Organisms: Mus musculus
Protein: Dntt (P09838) (long and short isoform)
Localisation: nucleus
Variants: transgenic mice lacking either long or short isoform or both, short isoform catalyzes enzymic reaction, long isoform modulates its function
Subunits: short isoform catalyzes enzymic reaction, long isoform modulates its function

Yamadori, I.; Yoshino, T.; Kondo, E.; Cao, L.; Akagi, T.; Matsuo, Y.; Minowada, J. Comparison of two methods of staining apoptotic cells of leukemia cell lines: terminal deoxynucleotidyl transferase and DNA polymerase I reactions (1998), J. Histochem. Cytochem., 46, 85-90.
Organisms: Bos taurus
Application: medicine use of enzyme in staining of apoptotic cells of leukemia cell lines

Fujita, K.; Shimazaki, N.; Ohta, Y.; Kubota, T.; Ibe, S.; Toji, S.; Tamai, K.; Fujisaki, S.; Hayano, T.; Koiwai, O. Terminal deoxynucleotidyltransferase forms a ternary complex with a novel chromatin remodeling protein with 82 kDa and core histone (2003), Genes Cells, 8, 559-571.
Organisms: Homo sapiens
Subunits: More ternary complex of enzyme with TdT interacting factor 2, i.e. TdIF2, and with core histone, reduction of enzyme activity in complex

Focher, F.; Maga, G.; Bendiscioli, A.; Capobianco, M.; Colonna, F.; Garbesi, A.; Spadari, S. Stereospecificity of human DNA polymerases alpha, beta, gamma, delta and epsilon, HIV-reverse transcriptase, HSV-1 DNA polymerase, calf thymus terminal transferase and Escherichia coli DNA polymerase I in recognizing D- and L-thymidine 5'-triphosphate as substrate (1995), Nucleic Acids Res., 23, 2840-2847.
Organisms: Bos taurus
Substrates and products: D-beta-deoxythymidine-triphosphate + DNAn -> diphosphate + DNAn+1
Inhibitors (-): L-beta-deoxythymidine-triphosphate (i.e. L-dTTP, competitive); L-dTTP
Ki: 0.06 mM for L-dTTP (pH 6.6, 37°C, primer oligo(dT)20)
KM: 0.1 mM for D-beta-deoxythymidine-triphosphate (pH 6.6, 37°C, primer oligo(dT)20)
Source tissue: thymus
Application: medicine (mechanism for inhibition of viral proliferation by L-nucleosides)